Caption: Biosythesis and interconversion of monosaccharides. The relative contributions of each pathway under physiological conditions are unknown. (Rectangles) Donors; (ovals) monosaccharides; (asterisks) control points; (6PG) phophogluconate; (PEP) phosphoenolpyruvate; (KDN) keto- deoxy-D-glycero-D-galactonononic acid; (Dol) dolichol. Glc Man Gal GlcNAc GalNAc Sia Fuc Xyl GlcA
Paper: METABOLIC MANIPULATION OF GLYCOSYLATION DISORDERS IN HUMANS AND ANIMAL MODELS. Hudson H. Freeze, et al. Semin Cell Dev Biol. ;21(6):655-662. PMC2917643, F1
Pathway figure: Biosythesis and interconversion of monosaccharides
